UDP-glucosamine 4-epimerase
Rhea reaction RHEA:23492

Enzyme classification: EC 5.1.3.16, UDP-glucosamine 4-epimerase
Equation: UDP-alpha-D-glucosamine = UDP-alpha-D-galactosamine
Left side:
- UDP-alpha-D-glucosamine [UDP-α-D-glucosamine(1−)]: CHEBI:78718; formula C15H24N3O16P2, charge -1; SMILES [NH3+][C@H]1[C@@H](OP(=O)([O-])OP(=O)([O-])OC[C@H]2O[C@@H](n3ccc(=O)[nH]c3=O)[C@H](O)[C@@H]2O)O[C@H](CO)[C@@H](O)[C@@H]1O
Right side:
- UDP-alpha-D-galactosamine [UDP-α-D-galactosamine(1−)]: CHEBI:78717; formula C15H24N3O16P2, charge -1; SMILES [NH3+][C@H]1[C@@H](OP(=O)([O-])OP(=O)([O-])OC[C@H]2O[C@@H](n3ccc(=O)[nH]c3=O)[C@H](O)[C@@H]2O)O[C@H](CO)[C@H](O)[C@@H]1O
Reaction SMILES (left to right): [NH3+][C@H]1[C@@H](OP(=O)([O-])OP(=O)([O-])OC[C@H]2O[C@@H](N3C=CC(=O)NC3=O)[C@H](O)[C@@H]2O)O[C@H](CO)[C@@H](O)[C@@H]1O>>[NH3+][C@H]1[C@@H](OP(=O)([O-])OP(=O)([O-])OC[C@H]2O[C@@H](N3C=CC(=O)NC3=O)[C@H](O)[C@@H]2O)O[C@H](CO)[C@H](O)[C@@H]1O
Status: approved, chemically balanced.
Gene Ontology function: GO:0050376 UDP-glucosamine 4-epimerase activity
Cross-references: MetaCyc UDP-GLUCOSAMINE-EPIMERASE-RXN; KEGG R03881

Literature: PMID:14039274, PMID:13628700
